Pathway figure: Frontotemporal Dementia and Glucose Metabolism
Paper: Frontotemporal Dementia and Glucose Metabolism. Liam Rodney Garrett, et al. Front Neurosci. 2022;16:812222. PMC8906510, F1

Caption: The astrocyte-neuron lactate shuttle (ANLS). Glucose is imported into neurons and astrocytes by their respective transporters, GLUT1 and GLUT3, before being phosphorylated by hexokinase. In neurons most glucose-phosphate is subsequently metabolized along the pentose phosphate pathway, with the early glycolytic enzyme PFKFB3 being inhibited by ubiquitin action. In astrocytes glucose-phosphate is converted into glycogen for storage or metabolized via glycolysis to produce pyruvate, which either enters the mitochondria or is converted into lactate by lactate dehydrogenase (LDH) 5. Lactate is exported by the monocarboxylate transporters (MCT) 1 and 4 and imported into neurons via the MCT 2. It is then converted back to pyruvate via LDH-1 and enters the mitochondrial oxidative phosphorylation cycle. HK, hexokinase; PDHK4, pyruvate dehydrogenase kinase 4; LDH, lactate dehydrogenase; MCT, monocarboxylate transporter; PDH, pyruvate dehydrogenase; TCAC, tricarboxylic acid cycle; PFKFB3, 6-phosphofructo-2-kinase/fructose-2,6-biphosphatase 3; PPP, pentose phosphate pathway; AcetylCoA, Acetyl coenzyme A. Created with: BioRender.com.
